Archaeosine-tRNA biosynthesis in Haloferax volcanii (strain ATCC 29605 / DSM 3757 / JCM 8879 / NBRC 14742 / NCIMB 2012 / VKM B-1768 / DS2) (Halobacterium volcanii)

Class: tRNA modification

Member: Archaeosine synthase, gene arcS (HVO_2008), UniProt D4GTN6, EC 2.6.1.97
  7-cyano-7-carbaguanosine(15) in tRNA + L-glutamine + H2O = archaeosine(15) in tRNA + L-glutamate [RHEA:54084]
  Function: Is responsible for the final step in the biosynthesis of archaeosine, a modified nucleoside present in the dihydrouridine loop (D-loop) of archaeal tRNA. Catalyzes the conversion of 7-cyano-7-deazaguanine (preQ0)-modified tRNA to archaeosine-tRNA, transforming a nitrile group to a formamidine group.
  Evidence for the pathway: experimental (PMID:20129918)
Member: tRNA-guanine(15) transglycosylase, gene tgtA (HVO_2001), UniProt Q9C4M3, EC 2.4.2.48
  guanosine(15) in tRNA + 7-cyano-7-carbaguanine = 7-cyano-7-carbaguanosine(15) in tRNA + guanine [RHEA:43164] PMID:9242689
  Cofactors: Zn(2+)
  Evidence for the pathway: by sequence model
